Cbl-b functions as central gate keeper of T-cell activation
Releasing the Brake: Targeting Cbl-b to Enhance Lymphocyte Effector Functions. Stephanie Wallner, et al. Clin Dev Immunol. 2012;2012:692639. PMC3328896, F2

Cbl-b functions as central gate keeper of T-cell activation. T-cell stimulation via the TCR and the second costimulatory signal leads to the proximal activation of signaling pathway components. In the absence of costimulation, Cbl-b promotes antigen-specific T-cell tolerance. Thus, Cbl-b functions as negative regulator of the activation of T cells that can be, however, bypassed by CD28 stimulation. In the absence of Cbl-b, T cells are not dependent on a costimulatory signal and proliferative as well as cytokine response upon sole TCR-activation is comparable to WT T cell stimulated via the TCR and CD28. Note that the signaling cascades and interactions are simplified and do not show all molecules involved. For further details please refer to text. Flat-ended lines indicate inhibitory interactions. APC, antigen—presenting cell; U, Ubiquitin.

Text mining of the figure suggests these Homo sapiens genes: APC, CD4, CD28, LCK, FYN, ZAP70, PLCG1, VAV1
